4-Nitroquinoline-1-oxide
Cricetulus griseus, Comparative Toxicogenomics Database, MeSH D015112

4-Nitroquinoline-1-oxide results in increased phosphorylation of protein:
- H2AX (PMID 24743697)
